INM1 (SGD:S000001088)
Organism: Saccharomyces cerevisiae S288C
Type: Gene Ontology causal activity model

Annotated activities:
- INM1 has inositol monophosphate 1-phosphatase activity [genetic interaction: PMID 12593845]
- INM1 acts in inositol phosphate catabolic process [genetic interaction: PMID 12593845]
Other statements:
- INM1 (located in cytoplasm) [high throughput direct assay: PMID 14562095]
- INM1 (located in nucleus) [high throughput direct assay: PMID 14562095]